# Operon: Pyridoxal 5'-Phosphate Biosynthesis (SMP0002211, PW002279)

Organism: Escherichia coli
Category: Metabolite Pathway / Signaling

## Summary
The rnc-era-recO-pdxJ-acpS operon in E. coli contains five genes which encode various proteins. The operon can be transcribed in its entirety, or it can be transcribed from a second promoter before pdxJ, in which case only pdxJ and acpS are transcribed. There are no currently known activators or inhibitors of this operon. The first gene in the operon, rnc, encodes ribonuclease 3, an enzyme that digests dsRNA, and is involved in the formation of 16S rRNA and 23S rRNA. The second gene, era, encodes a GTPase that is involved in many cellular processes such as the regulation of the cell cycle and metabolism, and binds GDP and GTP. It is also used as a chapeone for formation of 16S rRNA and ribosomal subunit formation. The third gene, recO, encodes the DNA repair protein RecO, which is involved in DNA repair. It is also present in the RecFOR pathway that repairs bacterial DNA via homologous recombination. In this pathway, along with the RecF DNA replication and repair protein, and RecR recombination protein. The fourth gene, pdxJ, encodes pyridoxine 5'-synthase, which catalyzes formation of the ring of pyridoxine 5'-phosphate (PNP) from 1-deoxy-D-xylulose 5-phosphate (DXP) and 3-amino-2-oxopropyl phosphate. PNP is then used in cofactor biosynthesis. The final gene, acpS, encodes holo-[acyl-carrier-protein] synthase, an enzyme that transfers a 4'-phosphopanthethine from CoA to an acyl-carrier protein

## Reactions
1. RNA polymerase sigma 70 (rpoC, rpoB, rpoA, rpoD) => RNA polymerase sigma 70 (rpoC, rpoB, rpoA, rpoD) (the change is not specified)
2. RNA polymerase sigma 70 (rpoC, rpoB, rpoA, rpoD) => Promoter + RNA polymerase sigma 70 (rpoC, rpoB, rpoA, rpoD)

## Proteins
DNA-directed RNA polymerase subunit beta (rpoB, P0A8V2); DNA-directed RNA polymerase subunit beta' (rpoC, P0A8T7); RNA polymerase, sigma 70 (sigma D) factor (rpoD, P00579); DNA-directed RNA polymerase subunit alpha (rpoA, P0A7Z4)

## References
PMID 8971718, PMID 23203884, PMID 2085545, PMID 15608160, PMID 1537800, PMID 12686115, PMID 1537799, PMID 9278503